Text mining of the figure suggests these Mus musculus genes: di, Fes, mn, fd, pc, fa, ao

Caption: The “photosynthesis” pathway enriched by KEGG analysis of DE mRNA corresponding genes in the cultivar “Huoche” under heat stress. KO nodes containing up-regulated genes are marked with red boxes, while KO nodes containing down-regulated genes are marked with blue boxes. PsbP, photosystem II oxygen-evolving enhancer protein 2; PsbQ, photosystem II oxygen-evolving enhancer protein 3; PsbW, photosystem II PsbW protein; Psb28, photosystem II 13kDa protein; PsaE, photosystem I subunit IV; PsaG, photosystem I subunit V; PsaO, photosystem I subunit PsaO; PetF, ferredoxin.
Paper: Early Response of Radish to Heat Stress by Strand-Specific Transcriptome and miRNA Analysis. Zhuang Yang, et al. Int J Mol Sci. 2019 Jul;20(13):3321. PMC6651063, F8
Pathway figure: “photosynthesis” pathway enriched by KEGG analysis of DE mRNA corresponding genes in the cultivar “Huoche” under heat stress
